UGT2B11 (Homo sapiens): relations recorded in PathBank
These relations were computed from reaction records, so a cited paper may support only one of the underlying steps.

UGT2B11 catalyses a step that precedes the step catalysed by AK3; CANT1; NME2 [PMID 1352209, 2249376, 8301571, 9924799, 12433823, 14570768 and 1 more]; NME6 [PMID 1352209, 2249376, 8301571, 12433823, 14570768, 14680362]; RRM2 [PMID 1352209, 2249376, 8301571, 12433823, 14570768, 14680362 and 1 more]; RRM2B [PMID 1352209, 2249376, 8301571, 12433823, 14570768, 14680362].